EC 3.5.1.122: protein N-terminal glutamine amidohydrolase

Class: Hydrolases (EC 3.-.-.-) > Acting on carbon-nitrogen bonds, other than peptide bonds (EC 3.5.-.-) > In linear amides (EC 3.5.1.-)
Reaction catalysed:
- N-terminal L-glutaminyl-[protein] + H2O = N-terminal L-glutamyl-[protein] + NH4(+)
Rhea reactions: N-terminal L-glutaminyl-[protein] + H2O = N-terminal L-glutamyl-[protein] + NH4(+) (RHEA:50680)
Comments:
- This enzyme participates in the eukaryotic ubiquitin-dependent Arg/N-end rule pathway of protein degradation, promoting the turnover of intracellular proteins that initiate with Met-Gln.
- Following the acetylation and removal of the initiator methionine, the exposed N-terminal glutamine is deaminated, resulting in its conversion to L-glutamate.
- The latter serves as a substrate for EC 2.3.2.8 making the protein susceptible to arginylation, polyubiquitination and degradation as specified by the N-end rule.

Swiss-Prot proteins (23 in 23 organisms):
- Anopheles gambiae (African malaria mosquito): tun (Q7Q968)
- Arabidopsis thaliana (Mouse-ear cress): NTAQ1 (O22944)
- Bos taurus (Bovine): NTAQ1 (Q3T0D3)
- Caenorhabditis briggsae: CBG21918 (A8Y183)
- Caenorhabditis elegans: R06C7.6 (Q21775)
- Danio rerio (Zebrafish) (Brachydanio rerio): ntaq1 (Q1LWX3)
- Drosophila ananassae (Fruit fly): tun (B3MCF3)
- Drosophila erecta (Fruit fly): tun (B3NQ86)
- Drosophila grimshawi (Hawaiian fruit fly) (Idiomyia grimshawi): tun (B4J8A0)
- Drosophila melanogaster (Fruit fly): tun (Q7K2Y9)
- Drosophila mojavensis (Fruit fly): tun (B4KPY6)
- Drosophila pseudoobscura pseudoobscura (Fruit fly): tun (Q28WL0)
- Drosophila sechellia (Fruit fly): tun (B4HSF8)
- Drosophila simulans (Fruit fly): tun (B4QGZ1)
- Drosophila virilis (Fruit fly): tun (B4MDT2)
- Drosophila willistoni (Fruit fly): tun (B4MQL4)
- Drosophila yakuba (Fruit fly): tun (B4P6V4)
- Homo sapiens (Human): NTAQ1 (Q96HA8)
- Mus musculus (Mouse): Ntaq1 (Q80WB5)
- Oryza sativa subsp. indica (Rice): OsI_19806 (B8AXU2)
- Oryza sativa subsp. japonica (Rice): Os05g0387900 (Q60E61)
- Rattus norvegicus (Rat): Ntaq1 (Q5BJV9)
- Xenopus laevis (African clawed frog): ntaq1 (Q5PPU8)
